L-tyrosine biosynthesis I

Organism: Escherichia coli K-12 MG1655
Source: EcoCyc 27.1

Identifier: TYRSYN
Pathway class: Tyrosine Biosynthesis
Part of: superpathway of L-tyrosine biosynthesis; superpathway of aromatic amino acid biosynthesis
Linked pathways: prephenate -> 5-(methoxycarbonylmethoxy)uridine biosynthesis -> L-phenylalanine biosynthesis I; chorismate -> chorismate biosynthesis I
Evidence: experimental

Summary:
The pathways of biosynthesis of phenylalanine and tyrosine are intimately connected. The first step of both pathways is the conversion of chorismate to prephenate; the third step of both is the conversion of a ketoacid to the aminoacid through transamination. The two pathways differ only in the second step of their three-step reaction sequences: In the case of phenylalanine biosynthesis a dehydratase converts prephenate to phenylpyruvate (a reaction that occurs slowly in the absence of enzymic acitivity); in the case of tyrosine biosynthesis, a dehydrogenase converts prephenate to p-hydroxyphenylpyruvate. Also in both pathways the first two steps are catalyzed by two distinct active sites on a single protein. Thus the first step of each pathway can be catalyzed by two enzymes: those associated with both the phenylalanine-specific dehydratase and the tyrosine-specific dehydrogenase. Three enzymes, those encoded by tyrB, aspC, and ilvE, are involved in catalyzing the third step of these pathways: all three can contribute to the synthesis of phenylalanine; only TyrB and AspC contribute to the biosynthesis of tyrosine.

Under normal physiological conditions, TyrB is the primary enzyme contributing to the synthesis of tyrosine and phenylalanine. AspC contributes to their synthesis when substrate pools are large. The contribution of the ilvE-encoded enzyme to phenylalanine biosynthesis was demonstrated in triple mutants of Escherichia coli K-12 that lacked all three aminotransferases and required both phenylalanine and tyrosine for growth. However, tyrB and aspC double mutants required only tyrosine for growth [PMID 15983]. This suggested a role for IlvE in phenylalanine biosynthesis in the tyrB, aspC double mutants, although its role in strains with functional TyrB and AspC is unknown.

Review: Pittard, J. and J. Yang (2008) "Biosynthesis of the Aromatic Amino Acids." EcoSal 3.6.1.8

Reaction steps:
1. chorismate => prephenate (EC 5.4.99.5; CHORISMATEMUT-RXN)
   enzyme: chorismate mutase, encoded by pheA (b2599); inhibited by (S)-2-hydroxyglutarate, 2,4,6-trinitrobenzene sulfonate, L-phenylalanine (allosteric), citrate (competitive), prephenate (competitive); Km chorismate 24 µM; evidence: experimental, PMID 7030214. Note: In this enzyme reaction, chorismate undergoes a Claisen rearrangement to form prephenate (in [PMID 15820980]).
   enzyme: chorismate mutase, encoded by tyrA (b2600); inhibited by prephenate, L-tyrosine; Km chorismate 92 µM; evidence: experimental, PMID 7044424. Note: An alternate Km value of 140 µM has been reported for chorismate [PMID 6809460].  The Km for chorismate has been reported to shift to 40 µM in the presence of NAD+ [PMID 6338013].  Tyrosine cooperatively inhibits chorismate mutase activity in the presence of NAD+, although it never surpasses 50% inhibition of the reaction. NAD+ and tyrosine both dramatically increase the affinity of the enzyme for each other [PMID 6338013]. Contrasting research has shown that tyrosine is only a marginal inhibitor of chorismate mutase activity [PMID 16269762].
2. prephenate + NAD+ => 4-hydroxyphenylpyruvate + CO2 + NADH (EC 1.3.1.12; PREPHENATEDEHYDROG-RXN)
   enzyme: prephenate dehydrogenase, encoded by tyrA (b2600); inhibited by L-tyrosine (competitive); Km prephenate 130 µM; evidence: experimental, PMID 7044424. Note: Tyrosine inhibits competitively with respect to prephenate, with a kI of 100 µM [PMID 4929151, 16269762, 6338013].
3. 4-hydroxyphenylpyruvate + L-glutamate <=> L-tyrosine + 2-oxoglutarate (EC 2.6.1.1, 2.6.1.57, 2.6.1.5, 2.6.1.27; TYROSINE-AMINOTRANSFERASE-RXN)
   enzyme: tyrosine aminotransferase, encoded by aspC (b0928); evidence: experimental, PMID 352693
   enzyme: tyrosine aminotransferase, encoded by tyrB (b4054); cofactors: pyridoxal 5'-phosphate; inhibited by L-tyrosine, 3-methyl-2-oxobutanoate, L-leucine; Km L-tyrosine 625 µM, 2-oxoglutarate 2500 µM, 4-hydroxyphenylpyruvate 3900 µM; evidence: experimental, PMID 236311. Note: Additional kinetic data pertaining to tyrosine, p-hydroxyphenylpyruvate, and oxaloacetate have been determined [PMID 236311, 15983].

Genes (4): pheA, tyrA, aspC, tyrB
